Relations of Homo sapiens KCND3-IT1 in Comparative Toxicogenomics Database, through Pathway Commons

KCND3-IT1 is affected by propofol [PMID 35238236].